One subsystem of Recon 2, a genome-scale metabolic model of Homo sapiens, version 2.04: 108 reactions and 36 genes.

1. farnesyltranstransferase (trans,trans,cis-geranylgeranyl diphosphate-generating), EC 2.5.1.-
   Isopentenyl diphosphate + Farnesyl diphosphate → Diphosphate + trans,trans,cis-Geranylgeranyl diphosphate  (cytosol)
   Note: EC 2.5.1.- NCD

2. geranylgeranyltransferase (liver)
   17.6 Isopentenyl diphosphate + trans,trans,cis-Geranylgeranyl diphosphate → 17.6 Diphosphate + 0.1 Dehydrodolichol diphosphate, human liver homolog  (cytosol)

3. dehydrodolichol diphosphate phosphatase (liver)
   Water + 0.1 Dehydrodolichol diphosphate, human liver homolog → proton + hydrogenphosphate + 0.1 Dehydrodolichol phosphate, human liver homolog  (cytosol)
   Evidence: PMID 11425794

4. dehydrodolichol phosphate phosphatase (liver)
   Water + 0.1 Dehydrodolichol phosphate, human liver homolog → hydrogenphosphate + 0.1 Dehydrodolichol, human liver homolog  (cytosol)
   Evidence: PMID 11425794

5. dehydrodolichol reductase (liver)
   proton + Nicotinamide adenine dinucleotide phosphate - reduced + 0.1 Dehydrodolichol, human liver homolog → Nicotinamide adenine dinucleotide phosphate + 0.1 Dolichol, human liver homolog  (cytosol)
   Evidence: PMID 11425794

6. dolichol diffusion, human (liver)
   0.1 Dolichol, human liver homolog [endoplasmic reticulum] ⇌ 0.1 Dolichol, human liver homolog [cytosol]

7. Dolichol kinase, human (liver), EC 2.7.1.108
   CTP + 0.1 Dolichol, human liver homolog → proton + CDP + 0.1 dolichyl phosphate(2-)  (cytosol)

8. Dolichyl-phosphate D-mannosyltransferase (liver), EC 2.4.1.83
   GDP-alpha-D-mannose(2-) + 0.1 dolichyl phosphate(2-) → GDP + 0.1 Dolichyl phosphate D-mannose, human liver homolog  (cytosol)
   Genes: (DPM3 and DPM2 and DPM1) or (DPM2 and DPM3 and DPM1) or (DPM2 and DPM3 and DPM1) or (DPM3 and DPM2 and DPM1)
   Evidence: PMID 11420690

9. dolichol-phosphate mannose flippase (liver)
   0.1 Dolichyl phosphate D-mannose, human liver homolog [cytosol] → 0.1 Dolichyl phosphate D-mannose, human liver homolog [endoplasmic reticulum]
   Evidence: PMID 12137737

10. dolichyl-phosphate-mannose-glycolipid alpha-mannosyltransferase (liver), EC 2.4.1.130
   0.1 Dolichyl phosphate D-mannose, human liver homolog + 0.1 (alpha-D-Mannosyl)4-beta-D-mannosyl-diacetylchitobiosyldiphosphodolichol, human liver homolog → 0.1 dolichyl phosphate(2-) + proton + 0.1 (alpha-D-Mannosyl)5-beta-D-mannosyl-diacetylchitobiosyldiphosphodolichol, human liver homolog  (endoplasmic reticulum)
   Genes: (ALG3) or (ALG3) or (ALG3) or (ALG3)

11. dolichol phosphate flippase (liver)
   0.1 dolichyl phosphate(2-) [endoplasmic reticulum] → 0.1 dolichyl phosphate(2-) [cytosol]
   Evidence: PMID 12137737

12. UDP-GlcNAc:dolichol-phosphate GlcNAc phosphotransferase (liver), EC 2.7.8.15
   0.1 dolichyl phosphate(2-) + UDP-N-acetyl-alpha-D-glucosamine(2-) → 0.1 N-Acetyl-D-glucosaminyldiphosphodolichol, human liver homolog + UMP  (cytosol)
   Genes: (DPAGT1) or (DPAGT1)

13. UDP-GlcNAc:N-acetyl-D-glucosaminyl diphosphodolichol N-acetyl-D-glucosaminyltransferase (liver), EC 2.4.1.141
   UDP-N-acetyl-alpha-D-glucosamine(2-) + 0.1 N-Acetyl-D-glucosaminyldiphosphodolichol, human liver homolog → proton + UDP + 0.1 N,N'-Diacetylchitobiosyldiphosphodolichol, human liver homolog  (cytosol)

14. GDPmannose:chitobiosyldiphosphodolichol beta-D-mannosyltransferase (liver), EC 2.4.1.142
   0.1 N,N'-Diacetylchitobiosyldiphosphodolichol, human liver homolog + GDP-alpha-D-mannose(2-) → proton + GDP + 0.1 beta-D-Mannosyldiacetylchitobiosyldiphosphodolichol, human liver homolog  (cytosol)
   Genes: ALG1

15. Glycolipid 1,3-alpha-D-mannosyltransferase (liver), EC 2.4.1.132
   GDP-alpha-D-mannose(2-) + 0.1 beta-D-Mannosyldiacetylchitobiosyldiphosphodolichol, human liver homolog → proton + GDP + 0.1 alpha-D-mannosyl-beta-D-mannosyl-diacylchitobiosyldiphosphodolichol, human liver homolog  (cytosol)
   Genes: (ALG2) or (ALG2)

16. Glycolipid 1,6-alpha-D-mannosyltransferase (liver)
   GDP-alpha-D-mannose(2-) + 0.1 alpha-D-mannosyl-beta-D-mannosyl-diacylchitobiosyldiphosphodolichol, human liver homolog → proton + GDP + 0.1 (alpha-D-mannosyl)2-beta-D-mannosyl-diacetylchitobiosyldiphosphodolichol, human liver homolog  (cytosol)

17. Glycolipid 1,2-alpha-D-mannosyltransferase (liver), EC 2.4.1.131
   GDP-alpha-D-mannose(2-) + 0.1 (alpha-D-mannosyl)2-beta-D-mannosyl-diacetylchitobiosyldiphosphodolichol, human liver homolog → proton + GDP + 0.1 (alpha-D-mannosyl)3-beta-D-mannosyl-diacetylchitodiphosphodolichol, human liver homolog  (cytosol)

18. Glycolipid 1,2-alpha-D-mannosyltransferase (liver), EC 2.4.1.131
   GDP-alpha-D-mannose(2-) + 0.1 (alpha-D-mannosyl)3-beta-D-mannosyl-diacetylchitodiphosphodolichol, human liver homolog → proton + GDP + 0.1 (alpha-D-Mannosyl)4-beta-D-mannosyl-diacetylchitobiosyldiphosphodolichol, human liver homolog  (cytosol)

19. m4mpdol flippase
   (alpha-D-Mannosyl)4-beta-D-mannosyl-diacetylchitobiosyldiphosphodolichol, human liver homolog [cytosol] → (alpha-D-Mannosyl)4-beta-D-mannosyl-diacetylchitobiosyldiphosphodolichol, human liver homolog [endoplasmic reticulum]

20. UDPglucose:dolichyl-phosphate beta-D-glucosyltransferase (liver), EC 2.4.1.117
   0.1 dolichyl phosphate(2-) + UDPglucose → UDP + 0.1 Dolichyl beta-D-glucosyl phosphate, human liver homolog  (cytosol)
   Genes: ALG5
   Evidence: PMID 8280060

21. Dolichyl beta-D-glucosyl phosphate flippase (liver)
   0.1 Dolichyl beta-D-glucosyl phosphate, human liver homolog [cytosol] → 0.1 Dolichyl beta-D-glucosyl phosphate, human liver homolog [endoplasmic reticulum]
   Evidence: PMID 12137737

22. Dolichyl-beta-D-glucosyl-phosphate dolichylphosphohydrolase (liver), EC 3.1.4.48
   Water + 0.1 Dolichyl beta-D-glucosyl phosphate, human liver homolog → 0.1 dolichyl phosphate(2-) + proton + D-glucose  (endoplasmic reticulum)
   Evidence: PMID 12137737

23. Dolichol-phosphate phosphohydrolase, human (liver), EC 3.1.3.51
   Water + 0.1 dolichyl phosphate(2-) → hydrogenphosphate + 0.1 Dolichol, human liver homolog  (endoplasmic reticulum)
   Evidence: PMID 11425794

24. dolichyl-phosphate-glucose-glycolipid alpha-glucosyltransferase (liver)
   0.1 Dolichyl beta-D-glucosyl phosphate, human liver homolog + 0.1 (alpha-D-Mannosyl)8-beta-D-mannosyl-diacetylchitobiosyldiphosphodolichol, human liver homolog → 0.1 dolichyl phosphate(2-) + proton + 0.1 alpha-D-Glucosyl-(alpha-D-mannosyl)8-beta-D-mannosyl-diacetylchitobiosyldiphosphodolichol, human liver homolog  (endoplasmic reticulum)
   Genes: ALG6
   Note: EC 2.4.1.- NCD

25. dolichyl-phosphate-glucose-glycolipid alpha-glucosyltransferase (liver)
   0.1 Dolichyl beta-D-glucosyl phosphate, human liver homolog + 0.1 alpha-D-Glucosyl-(alpha-D-mannosyl)8-beta-D-mannosyl-diacetylchitobiosyldiphosphodolichol, human liver homolog → 0.1 dolichyl phosphate(2-) + proton + 0.1 (alpha-D-Glucosyl)2-(alpha-D-mannosyl)8-beta-D-mannosyl-diacetylchitobiosyldiphosphodolichol, human liver homolog  (endoplasmic reticulum)
   Genes: (ALG8) or (ALG8) or (ALG8)
   Note: EC 2.4.1.- NCD

26. dolichyl-phosphate-glucose-glycolipid alpha-glucosyltransferase (liver)
   0.1 Dolichyl beta-D-glucosyl phosphate, human liver homolog + 0.1 (alpha-D-Glucosyl)2-(alpha-D-mannosyl)8-beta-D-mannosyl-diacetylchitobiosyldiphosphodolichol, human liver homolog → 0.1 dolichyl phosphate(2-) + proton + 0.1 (alpha-D-Glucosyl)3-(alpha-D-mannosyl)8-beta-D-mannosyl-diacetylchitobiosyldiphosphodolichol, human liver homolog  (endoplasmic reticulum)
   Genes: ALG10
   Note: EC 2.4.1.- NCD

27. Dolichyl-diphosphooligosaccharide:protein-L-asparagine oligopolysaccharidotransferase (liver), EC 2.4.1.119
   protein-linked asparagine residue (N-glycosylation site) + 0.1 (alpha-D-Glucosyl)3-(alpha-D-mannosyl)8-beta-D-mannosyl-diacetylchitobiosyldiphosphodolichol, human liver homolog → proton + 0.1 Dolichol diphosphate, human liver homolog + (alpha-D-Glucosyl)3-(alpha-D-mannosyl)8-beta-D-mannosyl-diacetylchitobiosyl-L-asparagine (protein)  (endoplasmic reticulum)
   Genes: RPN2 and DDOST and RPN1 and DAD1

28. Dolichyl-diphosphate phosphohydrolase, human (liver), EC 3.6.1.43
   Water + 0.1 Dolichol diphosphate, human liver homolog → 0.1 dolichyl phosphate(2-) + proton + hydrogenphosphate  (endoplasmic reticulum)
   Genes: DOLPP1
   Evidence: PMID 12137737

29. g3m8masn transport from endoplasmic reticulum to Golgi apparatus
   (alpha-D-Glucosyl)3-(alpha-D-mannosyl)8-beta-D-mannosyl-diacetylchitobiosyl-L-asparagine (protein) [endoplasmic reticulum] → (alpha-D-Glucosyl)3-(alpha-D-mannosyl)8-beta-D-mannosyl-diacetylchitobiosyl-L-asparagine (protein) [Golgi apparatus]
   Evidence: PMID 11007802

30. Endomannosidase (glc3man-producing), Golgi apparatus
   Water + (alpha-D-Glucosyl)3-(alpha-D-mannosyl)8-beta-D-mannosyl-diacetylchitobiosyl-L-asparagine (protein) → (alpha-D-mannosyl)7-beta-D-mannosyl-diacetylchitobiosyl-L-asparagine, isoform A (protein) + glucose-1,2-(2)[glucose-1,3]-mannose oligosaccharide  (Golgi apparatus)
   Evidence: PMID 11007802, 12770767

31. mannosyl-oligosaccharide 1,2-alpha-mannosidase, Golgi apparatus, EC 3.2.1.113
   Water + (alpha-D-mannosyl)7-beta-D-mannosyl-diacetylchitobiosyl-L-asparagine, isoform A (protein) → D-Mannose + (alpha-D-mannosyl)6-beta-D-mannosyl-diacetylchitobiosyl-L-asparagine (protein)  (Golgi apparatus)
   Genes: MAN1C1
   Evidence: PMID 10915796

32. mannosyl-oligosaccharide 1,2-alpha-mannosidase, Golgi apparatus, EC 3.2.1.113
   Water + (alpha-D-mannosyl)6-beta-D-mannosyl-diacetylchitobiosyl-L-asparagine (protein) → D-Mannose + (alpha-D-mannosyl)5-beta-D-mannosyl-diacetylchitobiosyl-L-asparagine (protein)  (Golgi apparatus)
   Genes: MAN1C1
   Evidence: PMID 10915796

33. mannosyl-oligosaccharide 1,2-alpha-mannosidase, Golgi apparatus, EC 3.2.1.113
   Water + (alpha-D-mannosyl)5-beta-D-mannosyl-diacetylchitobiosyl-L-asparagine (protein) → D-Mannose + (alpha-D-mannosyl)4-beta-D-mannosyl-diacetylchitobiosyl-L-asparagine (protein)  (Golgi apparatus)
   Genes: (MAN1A1) or (MAN1C1) or (MAN1A2)
   Evidence: PMID 10915796, 9592125

34. alpha-1,3-mannosyl-glycoprotein 2-beta-N-acetylglucosaminyltransferase, EC 2.4.1.101
   UDP-N-acetyl-alpha-D-glucosamine(2-) + (alpha-D-mannosyl)4-beta-D-mannosyl-diacetylchitobiosyl-L-asparagine (protein) → proton + UDP + (N-acetyl-D-glucosaminyl-(alpha-D-mannosyl)4-beta-D-mannosyl-diacetylchitobiosyl)-L-asparagine (protein)  (Golgi apparatus)
   Genes: MGAT1
   Evidence: PMID 12621063

35. mannosyl-oligosaccharide 1,3-1,6-alpha-mannosidase, EC 3.2.1.114
   2 Water + (N-acetyl-D-glucosaminyl-(alpha-D-mannosyl)4-beta-D-mannosyl-diacetylchitobiosyl)-L-asparagine (protein) → 2 D-Mannose + (N-acetyl-D-glucosaminyl-(alpha-D-mannosyl)2-beta-D-mannosyl-diacetylchitobiosyl)-L-asparagine (protein)  (Golgi apparatus)
   Genes: (MAN2A1) or (MAN2A2)
   Evidence: PMID 8524845

36. alpha-1,6-mannosyl-glycoprotein 2-beta-N-acetylglucosaminyltransferase, EC 2.4.1.143
   UDP-N-acetyl-alpha-D-glucosamine(2-) + (N-acetyl-D-glucosaminyl-(alpha-D-mannosyl)2-beta-D-mannosyl-diacetylchitobiosyl)-L-asparagine (protein) → proton + UDP + ((N-acetyl-D-glucosaminyl)2-(alpha-D-mannosyl)2-beta-D-mannosyl-diacetylchitobiosyl)-L-asparagine (protein)  (Golgi apparatus)
   Genes: MGAT2
   Evidence: PMID 12621063

37. glycoprotein 6-alpha-L-fucosyltransferase, EC 2.4.1.68
   GDP-L-fucose(2-) + ((N-acetyl-D-glucosaminyl)2-(alpha-D-mannosyl)2-beta-D-mannosyl-diacetylchitobiosyl)-L-asparagine (protein) → proton + N4-{N-Acetyl-beta-D-glucosaminyl-(1,2)-alpha-D-mannosyl-(1,3)-[N-acetyl-beta-D-glucosaminyl-(1,2)-alpha-D-mannosyl-(1,6)]-beta-D-mannosyl-(1,4)-N-acetyl-beta-D-glucosaminyl-(1,4)-[alpha-L-fucosyl-(1,6)]-N-acetyl-beta-D-glucosaminyl}asparagine + GDP  (Golgi apparatus)
   Genes: (FUT8) or (FUT8) or (FUT8) or (FUT8) or (FUT8)
   Evidence: PMID 14514715

38. beta-N-acetylglucosaminylglycopeptide beta-1,4-galactosyltransferase, EC 2.4.1.38
   2 UDP-D-galactose(2-) + N4-{N-Acetyl-beta-D-glucosaminyl-(1,2)-alpha-D-mannosyl-(1,3)-[N-acetyl-beta-D-glucosaminyl-(1,2)-alpha-D-mannosyl-(1,6)]-beta-D-mannosyl-(1,4)-N-acetyl-beta-D-glucosaminyl-(1,4)-[alpha-L-fucosyl-(1,6)]-N-acetyl-beta-D-glucosaminyl}asparagine → 2 proton + 2 UDP + {[galactosyl-(1,4)-N-Acetyl-glucosaminyl-(1,2)-mannosyl-(1,3)-],[N-acetyl-glucosaminyl-(1,2)-mannosyl-(1,6)-]mannosyl-(1,4)-N-acetyl-glucosaminyl-(1,4)-[fucosyl-(1,6)]-N-acetyl-glucosaminyl}asparagine  (Golgi apparatus)
   Genes: (B4GALT5) or (B4GALT1) or (B4GALT2) or (B4GALT3) or (B4GALT2)
   Evidence: PMID 9597550

39. beta-galactoside alpha-2,6-sialyltransferase, EC 2.4.99.1
   2 CMP-N-acetyl-beta-neuraminate(2-) + {[galactosyl-(1,4)-N-Acetyl-glucosaminyl-(1,2)-mannosyl-(1,3)-],[N-acetyl-glucosaminyl-(1,2)-mannosyl-(1,6)-]mannosyl-(1,4)-N-acetyl-glucosaminyl-(1,4)-[fucosyl-(1,6)]-N-acetyl-glucosaminyl}asparagine → 2 proton + 2 CMP + PA6  (Golgi apparatus)
   Genes: (ST6GAL1) or (ST6GAL1) or (ST6GAL1)
   Evidence: PMID 8027041

40. alpha-1,3-mannosyl-glycoprotein 4-beta-N-acetylglucosaminyltransferase, EC 2.4.1.145
   UDP-N-acetyl-alpha-D-glucosamine(2-) + ((N-acetyl-D-glucosaminyl)2-(alpha-D-mannosyl)2-beta-D-mannosyl-diacetylchitobiosyl)-L-asparagine (protein) → proton + UDP + ((N-acetyl-D-glucosaminyl)3-(alpha-D-mannosyl)2-beta-D-mannosyl-diacetylchitobiosyl)-L-asparagine (protein)  (Golgi apparatus)
   Genes: (MGAT4A) or (MGAT4B) or (MGAT4B)
   Evidence: PMID 10024668, 10372966

41. alpha-1,6-mannosyl-glycoprotein 6-beta-N-acetylglucosaminyltransferase, EC 2.4.1.155
   UDP-N-acetyl-alpha-D-glucosamine(2-) + ((N-acetyl-D-glucosaminyl)3-(alpha-D-mannosyl)2-beta-D-mannosyl-diacetylchitobiosyl)-L-asparagine (protein) → proton + UDP + ((N-acetyl-D-glucosaminyl)4-(alpha-D-mannosyl)2-beta-D-mannosyl-diacetylchitobiosyl)-L-asparagine (protein)  (Golgi apparatus)
   Genes: MGAT5

42. alpha-1,6-mannosyl-glycoprotein 4-beta-N-acetylglucosaminyltransferase, EC 2.4.1.201
   UDP-N-acetyl-alpha-D-glucosamine(2-) + ((N-acetyl-D-glucosaminyl)4-(alpha-D-mannosyl)2-beta-D-mannosyl-diacetylchitobiosyl)-L-asparagine (protein) → proton + UDP + ((N-acetyl-D-glucosaminyl)5-(alpha-D-mannosyl)2-beta-D-mannosyl-diacetylchitobiosyl)-L-asparagine (protein)  (Golgi apparatus)

43. beta-1,4-mannosyl-glycoprotein 4-beta-N-acetylglucosaminyltransferase, EC 2.4.1.144
   UDP-N-acetyl-alpha-D-glucosamine(2-) + ((N-acetyl-D-glucosaminyl)2-(alpha-D-mannosyl)2-beta-D-mannosyl-diacetylchitobiosyl)-L-asparagine (protein) → proton + UDP + N-Acetyl-beta-D-glucosaminyl-1,2-alpha-D-mannosyl-1,3-(N-acetyl-beta-D-glucosaminyl-1,2-alpha-D-mannosyl-1,6)-(N-acetyl-beta-D-glucosaminyl-1,4)-beta-D-mannosyl-1,4-N-acetyl-beta-D-glucosaminyl-R  (Golgi apparatus)
   Genes: MGAT3

44. mannosyl-oligosaccharide 1,2-alpha-mannosidase, Golgi apparatus, EC 3.2.1.113
   Water + (alpha-D-mannosyl)7-beta-D-mannosyl-diacetylchitobiosyl-L-asparagine, isoform A (protein) → (alpha-D-mannosyl)6-beta-D-mannosyl-diacetylchitobiosyl-L-asparagine (protein) + D-Mannose  (Golgi apparatus)
   Genes: (MAN1A1) or (MAN1C1) or (MAN1A2)
   Evidence: PMID 10915796, 9592125

45. mannosyl-oligosaccharide 1,2-alpha-mannosidase, Golgi apparatus, EC 3.2.1.113
   Water + (alpha-D-mannosyl)6-beta-D-mannosyl-diacetylchitobiosyl-L-asparagine (protein) → D-Mannose + (alpha-D-mannosyl)5-beta-D-mannosyl-diacetylchitobiosyl-L-asparagine (protein)  (Golgi apparatus)
   Genes: (MAN1A1) or (MAN1C1) or (MAN1A2)
   Evidence: PMID 10915796, 9592125

46. mannosyl-oligosaccharide glucosidase, endoplasmic reticulum, EC 3.2.1.106
   Water + (alpha-D-Glucosyl)3-(alpha-D-mannosyl)8-beta-D-mannosyl-diacetylchitobiosyl-L-asparagine (protein) → D-glucose + (alpha-D-Glucosyl)2-(alpha-D-mannosyl)8-beta-D-mannosyl-diacetylchitobiosyl-L-asparagine (protein)  (endoplasmic reticulum)
   Genes: MOGS

47. g2m8masn transport from endoplasmic reticulum to Golgi apparatus
   (alpha-D-Glucosyl)2-(alpha-D-mannosyl)8-beta-D-mannosyl-diacetylchitobiosyl-L-asparagine (protein) [endoplasmic reticulum] → (alpha-D-Glucosyl)2-(alpha-D-mannosyl)8-beta-D-mannosyl-diacetylchitobiosyl-L-asparagine (protein) [Golgi apparatus]

48. Endomannosidase (glc2man-producing), Golgi apparatus
   Water + (alpha-D-Glucosyl)2-(alpha-D-mannosyl)8-beta-D-mannosyl-diacetylchitobiosyl-L-asparagine (protein) → (alpha-D-mannosyl)7-beta-D-mannosyl-diacetylchitobiosyl-L-asparagine, isoform A (protein) + (2)[glucose-1,3]-mannose oligosaccharide  (Golgi apparatus)
   Evidence: PMID 11007802, 12770767

49. mannosyl-oligosaccharide glucosidase, endoplasmic reticulum
   Water + (alpha-D-Glucosyl)2-(alpha-D-mannosyl)8-beta-D-mannosyl-diacetylchitobiosyl-L-asparagine (protein) → D-glucose + (alpha-D-Glucosyl)-(alpha-D-mannosyl)8-beta-D-mannosyl-diacetylchitobiosyl-L-asparagine (protein)  (endoplasmic reticulum)
   Note: EC-3.2.1.- NCD

50. g1m8masn transport from endoplasmic reticulum to Golgi apparatus
   (alpha-D-Glucosyl)-(alpha-D-mannosyl)8-beta-D-mannosyl-diacetylchitobiosyl-L-asparagine (protein) [endoplasmic reticulum] → (alpha-D-Glucosyl)-(alpha-D-mannosyl)8-beta-D-mannosyl-diacetylchitobiosyl-L-asparagine (protein) [Golgi apparatus]

51. Endomannosidase (glc1man-producing), Golgi apparatus
   Water + (alpha-D-Glucosyl)-(alpha-D-mannosyl)8-beta-D-mannosyl-diacetylchitobiosyl-L-asparagine (protein) → glucose-1,3-mannose oligosaccharide + (alpha-D-mannosyl)7-beta-D-mannosyl-diacetylchitobiosyl-L-asparagine, isoform A (protein)  (Golgi apparatus)
   Evidence: PMID 11007802, 12770767

52. mannosidase I, endoplasmic reticulum (g1m7masnB-producing)
   Water + (alpha-D-Glucosyl)-(alpha-D-mannosyl)8-beta-D-mannosyl-diacetylchitobiosyl-L-asparagine (protein) → glucosyl-(alpha-D-mannosyl)7-beta-D-mannosyl-diacetylchitobiosyl-L-asparagine, isoform B (protein) + D-Mannose  (endoplasmic reticulum)
   Genes: MAN1B1
   Evidence: PMID 10409699, 11935292

53. g1m7masnC endoplasmic reticulum to Golgi transport
   glucosyl-(alpha-D-mannosyl)7-beta-D-mannosyl-diacetylchitobiosyl-L-asparagine, isoform B (protein) [endoplasmic reticulum] → glucosyl-(alpha-D-mannosyl)7-beta-D-mannosyl-diacetylchitobiosyl-L-asparagine, isoform B (protein) [Golgi apparatus]
   Evidence: PMID 11007802

54. Endomannosidase (m6masnB2-producing), Golgi apparatus
   Water + glucosyl-(alpha-D-mannosyl)7-beta-D-mannosyl-diacetylchitobiosyl-L-asparagine, isoform B (protein) → glucose-1,3-mannose oligosaccharide + (alpha-D-mannosyl)6-beta-D-mannosyl-diacetylchitobiosyl-L-asparagine (protein)  (Golgi apparatus)

55. mannosyl-oligosaccharide 1,2-alpha-mannosidase, Golgi apparatus, EC 3.2.1.113
   Water + (alpha-D-mannosyl)6-beta-D-mannosyl-diacetylchitobiosyl-L-asparagine (protein) → (alpha-D-mannosyl)5-beta-D-mannosyl-diacetylchitobiosyl-L-asparagine (protein) + D-Mannose  (Golgi apparatus)
   Genes: (MAN1A2) or (MAN1C1) or (MAN1A1)
   Evidence: PMID 10915796, 9592125

56. mannosyl-oligosaccharide 1,2-alpha-mannosidase, Golgi apparatus, EC 3.2.1.113
   Water + (alpha-D-mannosyl)5-beta-D-mannosyl-diacetylchitobiosyl-L-asparagine (protein) → D-Mannose + (alpha-D-mannosyl)4-beta-D-mannosyl-diacetylchitobiosyl-L-asparagine (protein)  (Golgi apparatus)
   Genes: (MAN1A1) or (MAN1C1) or (MAN1A2)
   Evidence: PMID 10915796, 9592125

57. mannosyl-oligosaccharide 1,2-alpha-mannosidase, Golgi apparatus, EC 3.2.1.113
   Water + (alpha-D-mannosyl)6-beta-D-mannosyl-diacetylchitobiosyl-L-asparagine (protein) → D-Mannose + (alpha-D-mannosyl)5-beta-D-mannosyl-diacetylchitobiosyl-L-asparagine (protein)  (Golgi apparatus)
   Genes: (MAN1A1) or (MAN1C1) or (MAN1A2)
   Evidence: PMID 10915796, 9592125

58. mannosyl-oligosaccharide 1,2-alpha-mannosidase, Golgi apparatus, EC 3.2.1.113
   Water + (alpha-D-mannosyl)5-beta-D-mannosyl-diacetylchitobiosyl-L-asparagine (protein) → D-Mannose + (alpha-D-mannosyl)4-beta-D-mannosyl-diacetylchitobiosyl-L-asparagine (protein)  (Golgi apparatus)
   Genes: (MAN1A1) or (MAN1C1) or (MAN1A2)
   Evidence: PMID 10915796, 9592125

59. mannosidase II, endoplasmic reticulum (g1m6masnB1-producing)
   Water + glucosyl-(alpha-D-mannosyl)7-beta-D-mannosyl-diacetylchitobiosyl-L-asparagine, isoform B (protein) → glucosyl-(alpha-D-mannosyl)6-beta-D-mannosyl-diacetylchitobiosyl-L-asparagine (protein) + D-Mannose  (endoplasmic reticulum)
   Evidence: PMID 11007802, 11935292

60. g1m6masnB1 endoplasmic reticulum to Golgi transport
   glucosyl-(alpha-D-mannosyl)6-beta-D-mannosyl-diacetylchitobiosyl-L-asparagine (protein) [endoplasmic reticulum] → glucosyl-(alpha-D-mannosyl)6-beta-D-mannosyl-diacetylchitobiosyl-L-asparagine (protein) [Golgi apparatus]
   Evidence: PMID 11007802

61. Endomannosidase (m5masnB1-producing), Golgi apparatus
   Water + glucosyl-(alpha-D-mannosyl)6-beta-D-mannosyl-diacetylchitobiosyl-L-asparagine (protein) → glucose-1,3-mannose oligosaccharide + (alpha-D-mannosyl)5-beta-D-mannosyl-diacetylchitobiosyl-L-asparagine (protein)  (Golgi apparatus)

62. mannosidase II, endoplasmic reticulum (g1m7masnC-producing)
   Water + (alpha-D-Glucosyl)-(alpha-D-mannosyl)8-beta-D-mannosyl-diacetylchitobiosyl-L-asparagine (protein) → glucosyl-(alpha-D-mannosyl)7-beta-D-mannosyl-diacetylchitobiosyl-L-asparagine, isoform C (protein) + D-Mannose  (endoplasmic reticulum)
   Evidence: PMID 11007802, 11935292

63. g1m7masnC endoplasmic reticulum to Golgi transport
   glucosyl-(alpha-D-mannosyl)7-beta-D-mannosyl-diacetylchitobiosyl-L-asparagine, isoform C (protein) [endoplasmic reticulum] → glucosyl-(alpha-D-mannosyl)7-beta-D-mannosyl-diacetylchitobiosyl-L-asparagine, isoform C (protein) [Golgi apparatus]
   Evidence: PMID 11007802

64. Endomannosidase (m6masnC-producing), Golgi apparatus
   Water + glucosyl-(alpha-D-mannosyl)7-beta-D-mannosyl-diacetylchitobiosyl-L-asparagine, isoform C (protein) → glucose-1,3-mannose oligosaccharide + (alpha-D-mannosyl)6-beta-D-mannosyl-diacetylchitobiosyl-L-asparagine (protein)  (Golgi apparatus)
   Evidence: PMID 11007802

65. mannosidase I, endoplasmic reticulum (g1m6masnB1-producing)
   Water + glucosyl-(alpha-D-mannosyl)7-beta-D-mannosyl-diacetylchitobiosyl-L-asparagine, isoform C (protein) → glucosyl-(alpha-D-mannosyl)6-beta-D-mannosyl-diacetylchitobiosyl-L-asparagine (protein) + D-Mannose  (endoplasmic reticulum)
   Genes: MAN1B1
   Evidence: PMID 10409699, 11007802, 11935292

66. mannosyl-oligosaccharide glucosidase, endoplasmic reticulum
   Water + (alpha-D-Glucosyl)-(alpha-D-mannosyl)8-beta-D-mannosyl-diacetylchitobiosyl-L-asparagine (protein) → D-glucose + (alpha-D-mannosyl)8-beta-D-mannosyl-diacetylchitobiosyl-L-asparagine (protein)  (endoplasmic reticulum)
   Note: EC-3.2.1.- NCD

67. m8masn transport from ER to Golgi apparatus
   (alpha-D-mannosyl)8-beta-D-mannosyl-diacetylchitobiosyl-L-asparagine (protein) [endoplasmic reticulum] → (alpha-D-mannosyl)8-beta-D-mannosyl-diacetylchitobiosyl-L-asparagine (protein) [Golgi apparatus]
   Evidence: PMID 11007802

68. mannosyl-oligosaccharide 1,2-alpha-mannosidase, Golgi apparatus, EC 3.2.1.113
   Water + (alpha-D-mannosyl)8-beta-D-mannosyl-diacetylchitobiosyl-L-asparagine (protein) → (alpha-D-mannosyl)7-beta-D-mannosyl-diacetylchitobiosyl-L-asparagine, isoform A (protein) + D-Mannose  (Golgi apparatus)
   Genes: (MAN1A1) or (MAN1C1) or (MAN1A2)
   Evidence: PMID 10915796, 9592125

69. mannosyl-oligosaccharide 1,2-alpha-mannosidase, Golgi apparatus, EC 3.2.1.113
   Water + (alpha-D-mannosyl)8-beta-D-mannosyl-diacetylchitobiosyl-L-asparagine (protein) → D-Mannose + (alpha-D-mannosyl)7-beta-D-mannosyl-diacetylchitobiosyl-L-asparagine, isoform C (protein)  (Golgi apparatus)
   Genes: (MAN1C1) or (MAN1A2) or (MAN1A1)
   Evidence: PMID 10915796, 9592125

70. mannosyl-oligosaccharide 1,2-alpha-mannosidase, Golgi apparatus, EC 3.2.1.113
   Water + (alpha-D-mannosyl)7-beta-D-mannosyl-diacetylchitobiosyl-L-asparagine, isoform C (protein) → (alpha-D-mannosyl)6-beta-D-mannosyl-diacetylchitobiosyl-L-asparagine (protein) + D-Mannose  (Golgi apparatus)
   Genes: (MAN1C1) or (MAN1A2) or (MAN1A1)
   Evidence: PMID 10915796, 9592125

71. mannosyl-oligosaccharide 1,2-alpha-mannosidase, endoplasmic reticulum, EC 3.2.1.113
   Water + (alpha-D-mannosyl)8-beta-D-mannosyl-diacetylchitobiosyl-L-asparagine (protein) → (alpha-D-mannosyl)7-beta-D-mannosyl-diacetylchitobiosyl-L-asparagine, isoform B (protein) + D-Mannose  (endoplasmic reticulum)
   Genes: MAN1B1
   Evidence: PMID 10409699, 9592125

72. m7masnB transport from endoplasmic reticulum to Golgi apparatus
   (alpha-D-mannosyl)7-beta-D-mannosyl-diacetylchitobiosyl-L-asparagine, isoform B (protein) [endoplasmic reticulum] → (alpha-D-mannosyl)7-beta-D-mannosyl-diacetylchitobiosyl-L-asparagine, isoform B (protein) [Golgi apparatus]

73. mannosyl-oligosaccharide 1,2-alpha-mannosidase, Golgi apparatus, EC 3.2.1.113
   Water + (alpha-D-mannosyl)7-beta-D-mannosyl-diacetylchitobiosyl-L-asparagine, isoform B (protein) → D-Mannose + (alpha-D-mannosyl)6-beta-D-mannosyl-diacetylchitobiosyl-L-asparagine (protein)  (Golgi apparatus)
   Genes: (MAN1C1) or (MAN1A2) or (MAN1A1)
   Evidence: PMID 10915796, 9592125

74. mannosyl-oligosaccharide 1,2-alpha-mannosidase, Golgi apparatus, EC 3.2.1.113
   Water + (alpha-D-mannosyl)6-beta-D-mannosyl-diacetylchitobiosyl-L-asparagine (protein) → (alpha-D-mannosyl)5-beta-D-mannosyl-diacetylchitobiosyl-L-asparagine (protein) + D-Mannose  (Golgi apparatus)
   Genes: (MAN1C1) or (MAN1A2) or (MAN1A1)
   Evidence: PMID 10915796, 9592125

75. mannosyl-oligosaccharide 1,2-alpha-mannosidase, Golgi apparatus, EC 3.2.1.113
   Water + (alpha-D-mannosyl)7-beta-D-mannosyl-diacetylchitobiosyl-L-asparagine, isoform B (protein) → (alpha-D-mannosyl)6-beta-D-mannosyl-diacetylchitobiosyl-L-asparagine (protein) + D-Mannose  (Golgi apparatus)
   Genes: (MAN1A1) or (MAN1C1) or (MAN1A2)
   Evidence: PMID 10915796, 9592125

76. dolichyl-phosphate-mannose-glycolipid alpha-mannosyltransferase (liver), EC 2.4.1.130
   0.1 Dolichyl phosphate D-mannose, human liver homolog + 0.1 (alpha-D-Mannosyl)5-beta-D-mannosyl-diacetylchitobiosyldiphosphodolichol, human liver homolog → 0.1 dolichyl phosphate(2-) + proton + 0.1 (alpha-D-Mannosyl)6-beta-D-mannosyl-diacetylchitobiosyldiphosphodolichol, human liver homolog  (endoplasmic reticulum)

77. dolichyl-phosphate-mannose-glycolipid alpha-mannosyltransferase (liver), EC 2.4.1.130
   0.1 Dolichyl phosphate D-mannose, human liver homolog + 0.1 (alpha-D-Mannosyl)6-beta-D-mannosyl-diacetylchitobiosyldiphosphodolichol, human liver homolog → 0.1 dolichyl phosphate(2-) + proton + 0.1 (alpha-D-Mannosyl)7-beta-D-mannosyl-diacetylchitobiosyldiphosphodolichol, human liver homolog  (endoplasmic reticulum)
   Genes: ALG12

78. dolichyl-phosphate-mannose-glycolipid alpha-mannosyltransferase (liver), EC 2.4.1.130
   0.1 Dolichyl phosphate D-mannose, human liver homolog + 0.1 (alpha-D-Mannosyl)7-beta-D-mannosyl-diacetylchitobiosyldiphosphodolichol, human liver homolog → 0.1 dolichyl phosphate(2-) + proton + 0.1 (alpha-D-Mannosyl)8-beta-D-mannosyl-diacetylchitobiosyldiphosphodolichol, human liver homolog  (endoplasmic reticulum)

79. geranylgeranyltransferase (uterus)
   16.5 Isopentenyl diphosphate + trans,trans,cis-Geranylgeranyl diphosphate → 16.5 Diphosphate + 0.1 Dehydrodolichol diphosphate, human uterine homolog  (cytosol)

80. dehydrodolichol diphosphate phosphatase (uterus)
   Water + 0.1 Dehydrodolichol diphosphate, human uterine homolog → proton + hydrogenphosphate + 0.1 Dehydrodolichol phosphate, human uterine homolog  (cytosol)
   Evidence: PMID 11425794

81. dehydrodolichol phosphate phosphatase (uterus)
   Water + 0.1 Dehydrodolichol phosphate, human uterine homolog → hydrogenphosphate + 0.1 Dehydrodolichol, human uterine homolog  (cytosol)
   Evidence: PMID 11425794

82. dehydrodolichol reductase (uterus)
   proton + Nicotinamide adenine dinucleotide phosphate - reduced + 0.1 Dehydrodolichol, human uterine homolog → Nicotinamide adenine dinucleotide phosphate + 0.1 Dolichol, human uterine homolog  (cytosol)
   Evidence: PMID 11425794

83. dolichol diffusion, human (uterus)
   0.1 Dolichol, human uterine homolog [endoplasmic reticulum] ⇌ 0.1 Dolichol, human uterine homolog [cytosol]

84. Dolichol kinase, human (uterus), EC 2.7.1.108
   CTP + 0.1 Dolichol, human uterine homolog → proton + CDP + 0.1 dolichyl phosphate(2-)  (cytosol)

85. Dolichyl-phosphate D-mannosyltransferase (uterus), EC 2.4.1.83
   GDP-alpha-D-mannose(2-) + 0.1 dolichyl phosphate(2-) → GDP + 0.1 Dolichyl phosphate D-mannose, human uterine homolog  (cytosol)
   Genes: (DPM3 and DPM2 and DPM1) or (DPM2 and DPM3 and DPM1) or (DPM2 and DPM3 and DPM1) or (DPM3 and DPM2 and DPM1)
   Evidence: PMID 11420690

86. dolichol-phosphate mannose flippase (uterus)
   0.1 Dolichyl phosphate D-mannose, human uterine homolog [cytosol] → 0.1 Dolichyl phosphate D-mannose, human uterine homolog [endoplasmic reticulum]
   Evidence: PMID 12137737

87. dolichyl-phosphate-mannose-glycolipid alpha-mannosyltransferase (uterus), EC 2.4.1.130
   0.1 Dolichyl phosphate D-mannose, human uterine homolog + 0.1 (alpha-D-Mannosyl)4-beta-D-mannosyl-diacetylchitobiosyldiphosphodolichol, human uterine homolog → proton + 0.1 dolichyl phosphate(2-) + 0.1 (alpha-D-Mannosyl)5-beta-D-mannosyl-diacetylchitobiosyldiphosphodolichol, human uterine homolog  (endoplasmic reticulum)
   Genes: (ALG3) or (ALG3) or (ALG3) or (ALG3)

88. dolichol phosphate flippase (uterus)
   0.1 dolichyl phosphate(2-) [endoplasmic reticulum] → 0.1 dolichyl phosphate(2-) [cytosol]
   Evidence: PMID 12137737

89. UDP-GlcNAc:dolichol-phosphate GlcNAc phosphotransferase (uterus), EC 2.7.8.15
   0.1 dolichyl phosphate(2-) + UDP-N-acetyl-alpha-D-glucosamine(2-) → UMP + 0.1 N-Acetyl-D-glucosaminyldiphosphodolichol, human uterine homolog  (cytosol)
   Genes: (DPAGT1) or (DPAGT1)

90. UDP-GlcNAc:N-acetyl-D-glucosaminyl diphosphodolichol N-acetyl-D-glucosaminyltransferase (uterus), EC 2.4.1.141
   UDP-N-acetyl-alpha-D-glucosamine(2-) + 0.1 N-Acetyl-D-glucosaminyldiphosphodolichol, human uterine homolog → proton + UDP + 0.1 N,N'-Diacetylchitobiosyldiphosphodolichol, human uterine homolog  (cytosol)

91. GDPmannose:chitobiosyldiphosphodolichol beta-D-mannosyltransferase (uterus), EC 2.4.1.142
   GDP-alpha-D-mannose(2-) + 0.1 N,N'-Diacetylchitobiosyldiphosphodolichol, human uterine homolog → proton + GDP + 0.1 beta-D-Mannosyldiacetylchitobiosyldiphosphodolichol, human uterine homolog  (cytosol)
   Genes: ALG1

92. Glycolipid 1,3-alpha-D-mannosyltransferase (uterus), EC 2.4.1.132
   GDP-alpha-D-mannose(2-) + 0.1 beta-D-Mannosyldiacetylchitobiosyldiphosphodolichol, human uterine homolog → proton + GDP + 0.1 alpha-D-mannosyl-beta-D-mannosyl-diacylchitobiosyldiphosphodolichol, human uterine homolog  (cytosol)
   Genes: (ALG2) or (ALG2)

93. Glycolipid 1,6-alpha-D-mannosyltransferase (uterus)
   GDP-alpha-D-mannose(2-) + 0.1 alpha-D-mannosyl-beta-D-mannosyl-diacylchitobiosyldiphosphodolichol, human uterine homolog → proton + GDP + 0.1 (alpha-D-mannosyl)2-beta-D-mannosyl-diacetylchitobiosyldiphosphodolichol, human uterine homolog  (cytosol)

94. Glycolipid 1,2-alpha-D-mannosyltransferase (uterus), EC 2.4.1.131
   GDP-alpha-D-mannose(2-) + 0.1 (alpha-D-mannosyl)2-beta-D-mannosyl-diacetylchitobiosyldiphosphodolichol, human uterine homolog → proton + GDP + 0.1 (alpha-D-mannosyl)3-beta-D-mannosyl-diacetylchitodiphosphodolichol, human uterine homolog  (cytosol)

95. Glycolipid 1,2-alpha-D-mannosyltransferase (uterus), EC 2.4.1.131
   GDP-alpha-D-mannose(2-) + 0.1 (alpha-D-mannosyl)3-beta-D-mannosyl-diacetylchitodiphosphodolichol, human uterine homolog → proton + GDP + 0.1 (alpha-D-Mannosyl)4-beta-D-mannosyl-diacetylchitobiosyldiphosphodolichol, human uterine homolog  (cytosol)

96. m4mpdol flippase
   (alpha-D-Mannosyl)4-beta-D-mannosyl-diacetylchitobiosyldiphosphodolichol, human uterine homolog [cytosol] → (alpha-D-Mannosyl)4-beta-D-mannosyl-diacetylchitobiosyldiphosphodolichol, human uterine homolog [endoplasmic reticulum]

97. UDPglucose:dolichyl-phosphate beta-D-glucosyltransferase (uterus), EC 2.4.1.117
   0.1 dolichyl phosphate(2-) + UDPglucose → UDP + 0.1 Dolichyl beta-D-glucosyl phosphate, human uterine homolog  (cytosol)
   Genes: ALG5
   Evidence: PMID 10359825, 8280060

98. Dolichyl beta-D-glucosyl phosphate flippase (uterus)
   0.1 Dolichyl beta-D-glucosyl phosphate, human uterine homolog [cytosol] → 0.1 Dolichyl beta-D-glucosyl phosphate, human uterine homolog [endoplasmic reticulum]
   Evidence: PMID 12137737

99. Dolichyl-beta-D-glucosyl-phosphate dolichylphosphohydrolase (uterus), EC 3.1.4.48
   Water + 0.1 Dolichyl beta-D-glucosyl phosphate, human uterine homolog → proton + 0.1 dolichyl phosphate(2-) + D-glucose  (endoplasmic reticulum)
   Evidence: PMID 12137737

100. Dolichol-phosphate phosphohydrolase, human (uterus), EC 3.1.3.51
   Water + 0.1 dolichyl phosphate(2-) → hydrogenphosphate + 0.1 Dolichol, human uterine homolog  (endoplasmic reticulum)
   Evidence: PMID 11425794

101. dolichyl-phosphate-glucose-glycolipid alpha-glucosyltransferase (uterus)
   0.1 Dolichyl beta-D-glucosyl phosphate, human uterine homolog + 0.1 (alpha-D-Mannosyl)8-beta-D-mannosyl-diacetylchitobiosyldiphosphodolichol, human uterine homolog → proton + 0.1 dolichyl phosphate(2-) + 0.1 alpha-D-Glucosyl-(alpha-D-mannosyl)8-beta-D-mannosyl-diacetylchitobiosyldiphosphodolichol, human uterine homolog  (endoplasmic reticulum)
   Genes: ALG6
   Evidence: PMID 10359825
   Note: EC 2.4.1.- NCD

102. dolichyl-phosphate-glucose-glycolipid alpha-glucosyltransferase (uterus)
   0.1 Dolichyl beta-D-glucosyl phosphate, human uterine homolog + 0.1 alpha-D-Glucosyl-(alpha-D-mannosyl)8-beta-D-mannosyl-diacetylchitobiosyldiphosphodolichol, human uterine homolog → proton + 0.1 dolichyl phosphate(2-) + 0.1 (alpha-D-Glucosyl)2-(alpha-D-mannosyl)8-beta-D-mannosyl-diacetylchitobiosyldiphosphodolichol, human uterine homolog  (endoplasmic reticulum)
   Genes: (ALG8) or (ALG8) or (ALG8)
   Note: EC 2.4.1.- NCD

103. dolichyl-phosphate-glucose-glycolipid alpha-glucosyltransferase (uterus)
   0.1 Dolichyl beta-D-glucosyl phosphate, human uterine homolog + 0.1 (alpha-D-Glucosyl)2-(alpha-D-mannosyl)8-beta-D-mannosyl-diacetylchitobiosyldiphosphodolichol, human uterine homolog → proton + 0.1 dolichyl phosphate(2-) + 0.1 (alpha-D-Glucosyl)3-(alpha-D-mannosyl)8-beta-D-mannosyl-diacetylchitobiosyldiphosphodolichol, human uterine homolog  (endoplasmic reticulum)
   Genes: ALG10
   Note: EC 2.4.1.- NCD

104. Dolichyl-diphosphooligosaccharide:protein-L-asparagine oligopolysaccharidotransferase (uterus), EC 2.4.1.119
   protein-linked asparagine residue (N-glycosylation site) + 0.1 (alpha-D-Glucosyl)3-(alpha-D-mannosyl)8-beta-D-mannosyl-diacetylchitobiosyldiphosphodolichol, human uterine homolog → proton + (alpha-D-Glucosyl)3-(alpha-D-mannosyl)8-beta-D-mannosyl-diacetylchitobiosyl-L-asparagine (protein) + 0.1 Dolichol diphosphate, human uterine homolog  (endoplasmic reticulum)
   Genes: RPN2 and DDOST and RPN1 and DAD1
   Evidence: PMID 8413235, 9367678

105. Dolichyl-diphosphate phosphohydrolase, human (uterus), EC 3.6.1.43
   Water + 0.1 Dolichol diphosphate, human uterine homolog → proton + 0.1 dolichyl phosphate(2-) + hydrogenphosphate  (endoplasmic reticulum)
   Genes: DOLPP1
   Evidence: PMID 12137737

106. dolichyl-phosphate-mannose-glycolipid alpha-mannosyltransferase (uterus), EC 2.4.1.130
   0.1 Dolichyl phosphate D-mannose, human uterine homolog + 0.1 (alpha-D-Mannosyl)5-beta-D-mannosyl-diacetylchitobiosyldiphosphodolichol, human uterine homolog → proton + 0.1 dolichyl phosphate(2-) + 0.1 (alpha-D-Mannosyl)6-beta-D-mannosyl-diacetylchitobiosyldiphosphodolichol, human uterine homolog  (endoplasmic reticulum)

107. dolichyl-phosphate-mannose-glycolipid alpha-mannosyltransferase (uterus), EC 2.4.1.130
   0.1 Dolichyl phosphate D-mannose, human uterine homolog + 0.1 (alpha-D-Mannosyl)6-beta-D-mannosyl-diacetylchitobiosyldiphosphodolichol, human uterine homolog → proton + 0.1 dolichyl phosphate(2-) + 0.1 (alpha-D-Mannosyl)7-beta-D-mannosyl-diacetylchitobiosyldiphosphodolichol, human uterine homolog  (endoplasmic reticulum)
   Genes: ALG12

108. dolichyl-phosphate-mannose-glycolipid alpha-mannosyltransferase (uterus), EC 2.4.1.130
   0.1 Dolichyl phosphate D-mannose, human uterine homolog + 0.1 (alpha-D-Mannosyl)7-beta-D-mannosyl-diacetylchitobiosyldiphosphodolichol, human uterine homolog → proton + 0.1 dolichyl phosphate(2-) + 0.1 (alpha-D-Mannosyl)8-beta-D-mannosyl-diacetylchitobiosyldiphosphodolichol, human uterine homolog  (endoplasmic reticulum)

Genes: ALG1, RPN2, DDOST, RPN1, DAD1, DOLPP1, ALG6, ALG8, ALG10, DPM3, DPM2, DPM1, ALG3, ALG12, FUT8, ALG2, B4GALT5, B4GALT1, B4GALT2, B4GALT3, DPAGT1, MAN2A1, MAN2A2, MGAT1, MGAT4A, MGAT4B, MGAT3, MGAT5, MGAT2, MAN1B1, MOGS, MAN1A1, MAN1C1, MAN1A2, ST6GAL1, ALG5

Subsystem: N-glycan synthesis